Phenanthrene-9,10-oxide <=> 9-Hydroxyphenanthrene
KEGG reaction R07707

Equation
Phenanthrene-9,10-oxide <=> 9-Hydroxyphenanthrene

Compounds
- Phenanthrene-9,10-oxide (C11429, C14H10O)
- 9-Hydroxyphenanthrene (C11430, C14H10O)

Substrate-product pairs
- Phenanthrene-9,10-oxide / 9-Hydroxyphenanthrene (RC02047)

Pathways
- Polycyclic aromatic hydrocarbon degradation (map00624)
- Microbial metabolism in diverse environments (map01120)

Comment
- unclear reaction
